Relations of Homo sapiens LINC02042 in Comparative Toxicogenomics Database, through Pathway Commons

LINC02042 is affected by aflatoxin B1 [PMID 30157460].